Metabolic fluxes, NLRP3 and IL-1B
A role for the NLRP3 inflammasome in metabolic diseases and did Warburg miss inflammation?. Haitao Wen, et al. Nat Immunol. ;13(4):352-357. PMC4090390, F2

Metabolic fluxes, NLRP3 and IL-1β. Hyperlipidemia in the form of saturated fatty acids such as palmitate, has been shown to activate the NLRP3 inflammasome leading to caspase-1 activation and the processing of pro- IL-1β. Impaired mitochondrial metabolism, including decreased β-oxidation of fatty acids, could promote this process, as will production of reactive oxygen species. Activation of TLR4 by LPS or minimally modified oxidized LDL promotes glycolysis via induction of enzymes such as uPFK2 leading to enhanced ATP production and nucleotide biosynthesis via the pentose phosphate pathway. Purines including uric acid, could be over-produced via this process leading to NLRP3 inflammasome activation. IL-1β will give rise to insulin resistance, causing enhanced IAPP production, which in turn will further activate NLRP3. Insulin resistance in liver and muscle could spare glucose for macrophages. See text for details.

Automatic matches of the figure's words to Homo sapiens gene names (unchecked): TLR4, NLRP3, IAPP
